Type: protein
Organism: Homo sapiens

Targets:
1. [this protein] down-regulates Neurite_outgrowth (phenotype) (indirect). PMID 23939472
2. [this protein] up-regulates the activity of NHS by binding. PMID 20332100
3. [this protein] is a component of WAVE complex (complex). PMID 15070726
4. [this protein] is a component of WRC complex (complex). PMID 21107423

Regulator: BRK1
Identifier: Q8WUW1
Protein name: Protein BRICK1